# Cerebellin
KEGG compound C15863

[Properties]
  Sequence: Ser Gly Ser Ala Lys Val Ala Phe Ser Ala Ile Arg Ser Thr Asn His
  Type: Peptide
  Organism: Homo sapiens

[Classification]
  Bioactive peptides > Neuropeptides > Other neuropeptides

[Cross-references]
  PubChem: 47205183
  ChEBI: 80137
  NIKKAJI: J1.595.869C
